Ortholog: voltage-dependent calcium channel T type alpha-1H
KEGG ortholog K04855
Symbol: CACNA1H, CAV3.2

Pathways
- MAPK signaling pathway (map04010)
- Calcium signaling pathway (map04020)
- Circadian entrainment (map04713)
- map04900 (map04900)
- Aldosterone synthesis and secretion (map04925)
- Cortisol synthesis and secretion (map04927)
- GnRH secretion (map04929)
- Cushing syndrome (map04934)

Diseases
- Idiopathic generalized epilepsies (H00808)
- Primary aldosteronism (H01603)
- Childhood absence epilepsy (H02215)

Functional classification
- KEGG Orthology (KO) > Brite Hierarchies > Protein families: signaling and cellular processes > Ion channels
- Ion channels > Voltage-gated cation channels > Calcium channel, voltage-gated (Cav)

Genes in model organisms
- Homo sapiens (human): CACNA1H
- Mus musculus (house mouse): Cacna1h
- Rattus norvegicus (rat): Cacna1h
- Danio rerio (zebrafish): cacna1ha

Cross-references
- GO: 0005245
- TC: 1.A.1.11.5

References
- Wang G et al. CaV3.2 calcium channels control NMDA receptor-mediated transmission: a new mechanism for absence epilepsy. Genes Dev 29:1535-51 (2015) doi:10.1101/gad.260869.115
- Sekiguchi F and Kawabata A. T-type calcium channels: functional regulation and implication in pain signaling. J Pharmacol Sci 122:244-50 (2013) doi:10.1254/jphs.13R05CP
- Cribbs LL et al. Cloning and characterization of alpha1H from human heart, a member of the T-type Ca2+ channel gene family. Circ Res 83:103-9 (1998) PMID:9670923
